Regulated entity: SCAP
Type: protein
Organism: Homo sapiens
Identifier: Q12770
Protein name: Sterol regulatory element-binding protein cleavage-activating protein

Curated causal relations that act on it:
INSIG1 (Insulin-induced gene 1 protein) down-regulates the activity of SCAP by binding.
  Evidence (PMID 12202038; Cricetulus griseus, CHO cell): Using coimmunoprecipitation and tandem mass spectrometry, we identify INSIG-1 as an ER protein that binds the sterol-sensing domain of SREBP cleavage-activating protein (SCAP) and facilitates retention of the SCAP/SREBP complex in the ER.

INSIG2 (Insulin-induced gene 2 protein) down-regulates the activity of SCAP by binding.
  Evidence (PMID 12242332; Cricetulus griseus, CHO cell): insig-2, a second protein of the endoplasmic reticulum that blocks the processing of sterol regulatory element-binding proteins (SREBPs) by binding to SCAP (SREBP cleavage-activating protein) in a sterol-regulated fashion, thus preventing it from escorting SREBPs to the Golgi.